A KEGG ortholog group

## Functional classification
* KEGG Orthology (KO) > Brite Hierarchies > Protein families: genetic information processing > Ubiquitin system
* Enzymes > 2. Transferases > 2.3  Acyltransferases > 2.3.2  Aminoacyltransferases > 2.3.2.27  RING-type E3 ubiquitin transferase
* Ubiquitin system > Ubiquitin ligases (E3) > Single Ring-finger type E3 > Other single Ring-finger type E3

Name of this ortholog: E3 ubiquitin-protein ligase RNF128
KEGG ortholog K10629
Symbol: RNF128, GRAIL
EC: 2.3.2.27

## Genes in model organisms
* Homo sapiens (human): RNF128
* Mus musculus (house mouse): Rnf128
* Rattus norvegicus (rat): Rnf128
* Danio rerio (zebrafish): rnf128a

## References
* Nakamichi S et al. Role of the E3 ubiquitin ligase gene related to anergy in lymphocytes in glucose and lipid metabolism in the liver. J Mol Endocrinol 42:161-9 (2009) PMID:19060180
* Kriegel MA et al. E3 ubiquitin ligase GRAIL controls primary T cell activation and oral tolerance. Proc Natl Acad Sci U S A 106:16770-5 (2009) PMID:19805371
* Anandasabapathy N et al. GRAIL: an E3 ubiquitin ligase that inhibits cytokine gene transcription is expressed in anergic CD4+ T cells. Immunity 18:535-47 (2003) PMID:12705856
